MNXR170209: protein N-terminal monomethyltransferase

Reaction: N-terminal L-alanyl-L-prolyl-L-lysyl-[protein] (MNXM1090729) + S-adenosyl-L-methionine (MNXM1363767) = N-terminal N-methyl-L-alanyl-L-prolyl-L-lysyl-[protein] (MNXM1090730) + S-adenosyl-L-homocysteine (MNXM1102167)
Not balanced or not checked.
Compounds:
- N-terminal L-alanyl-L-prolyl-L-lysyl-[protein] (MNXM1090729; rheaG:13785)
- S-adenosyl-L-methionine (MNXM1363767; chebi:59789), C15H23N6O5S, charge 1, SMILES C[S+](CC[C@H]([NH3+])C(=O)[O-])C[C@H]1O[C@@H](N2C=NC3=C2N=CN=C3N)[C@H](O)[C@@H]1O
- N-terminal N-methyl-L-alanyl-L-prolyl-L-lysyl-[protein] (MNXM1090730; rheaG:13786)
- S-adenosyl-L-homocysteine (MNXM1102167; chebi:57856), C14H20N6O5S, charge 0, SMILES NC1=NC=NC2=C1N=CN2[C@@H]1O[C@H](CSCC[C@H]([NH3+])C(=O)[O-])[C@@H](O)[C@H]1O
EC numbers: 2.1.1.299 (protein N-terminal monomethyltransferase)

The same reaction in each source database:
- Rhea 54096: N-terminal L-alanyl-L-prolyl-L-lysyl-[protein] + S-adenosyl-L-methionine = N-terminal N-methyl-L-alanyl-L-prolyl-L-lysyl-[protein] + S-adenosyl-L-homocysteine + H(+)
